Pathway figure: Nano-Sized Hydroxyapatite Induces Apoptosis and Osteogenic Differentiation of Vascular Smooth Muscle Cells via JNK/c-JUN Pathway
Paper: Nano-Sized Hydroxyapatite Induces Apoptosis and Osteogenic Differentiation of Vascular Smooth Muscle Cells via JNK/c-JUN Pathway. Qi Liu, et al. Int J Nanomedicine. 2021;16:3633-3648. PMC8166281, F8
Automatic matches of the figure's words to Homo sapiens gene names (unchecked): JUN, RUNX2, MAPK8, MAPK9, MAPK10, ALPP, ATHS, SLPI, CCL27, ATRNL1, PDLIM3, NAT10, ASRGL1, SPP1

Caption: Schematic illustration of proposed cellular and molecular mechanism of vascular calcification induced by nano-HAp crystals. After HAp crystals are internalized into VSMC, more ROS will be generated, which will activate JNK phosphorylation. ① Activation of JNK/c-JUN signaling cascade will induce RunX2, OPN, and ALP gene expression and osteogenic differentiation of VSMC. ② JNK pathway promotes the release of cytochrome c, which will activate the caspase cascade, finally inducing apoptosis. Both osteogenic differentiation and apoptosis of VSMC will result in VC. JNK inhibitor effectively reduced these effects of HAp on VSMCs, and inhibited HAp-induced VC in vivo.
